Relations of Homo sapiens UXS1 in Recon X, through Pathway Commons
These relations were computed from reaction records, so a cited paper may support only one of the underlying steps.

UXS1 catalyses a step that precedes the step catalysed by SLC35B4 [PMID 1730575, 3093474, 4293108, 8496172, 11877387, 15911612].
UXS1 controls consumption of UDP-alpha-D-glucuronate(3-) [PMID 4293108, 8496172, 11877387].
UXS1 controls production of UDP-alpha-D-xylose(2-) [PMID 4293108, 8496172, 11877387].